LINC01553 (Homo sapiens): relations recorded in Comparative Toxicogenomics Database

LINC01553 is affected by aflatoxin B1 [PMID 27153756].